Organism: Rhodopseudomonas palustris (strain BisB18)

Sub-pathway: heme O from protoheme
Step 1 of 1: Protoheme IX farnesyltransferase, gene ctaB (RPC_4789), UniProt Q20X25, EC 2.5.1.141
  heme b + (2E,6E)-farnesyl diphosphate + H2O = Fe(II)-heme o + diphosphate [RHEA:28070]
  Location: Cell inner membrane; Multi-pass membrane protein
  Evidence for the pathway: by sequence model

Pathway: heme O biosynthesis (porphyrin-containing compound metabolism) in Rhodopseudomonas palustris (strain BisB18).
